TP73 (tumor protein p73)
Signalling relations curated in SPIKE. Organism: Homo sapiens.

- Upstream: ABL1 activates (+) TP73 by phosphorylation [Colicelli 2010, PMID 20841568] [White 1999, PMID 10391235] [Yuan 1999, PMID 10391251] [Shaul 2005, PMID 15686624]
- Upstream: TP53 activates (+) TP73 by transcription regulation [Riley 2008, PMID 18431400]
- Upstream: PMS2 activates (+) TP73 by physical interaction [Marinovic-Terzic 2008, PMID 18768816]
- Upstream: UBE4B inhibits (-) TP73 by physical interaction [Hosoda 2005, PMID 16170377]
- Upstream: YAP1 activates (+) TP73 by physical interaction [Bitomsky 2009, PMID 19788416] [Matallanas 2007, PMID 17889669]
- Upstream: ITCH inhibits (-) TP73 by ubiquitination [Bitomsky 2009, PMID 19788416]
- Upstream: CASP8 activates (+) TP73 by proteolytic processing [Sayan 2008, PMID 18362891]
- Upstream: CASP3 activates (+) TP73 by proteolytic processing [Sayan 2008, PMID 18362891]
- Upstream: E2F1 activates (+) TP73 by transcription regulation [Seelan RS 2002, PMID 11988839] [P?tzer 2007, PMID 17488475]
- Downstream: TP73 activates (+) TP53INP1 by transcription regulation [Tomasini 2005, PMID 16044147]
- Downstream: TP73 activates (+) FAS by transcription regulation [Bitomsky 2009, PMID 19788416]
- Downstream: TP73 activates (+) CASP6 by transcription regulation [Bitomsky 2009, PMID 19788416]
- Downstream: TP73 activates (+) BBC3 by transcription regulation [Bitomsky 2009, PMID 19788416]
- Downstream: TP73 inhibits (-) CCNB1 by transcription regulation [Innocente 2005, PMID 15737644]
- Interacts with: EP300 [PMID 11804596]; ABL1 [PMID 10391250, 10391251]; HMGB1 (Y2H) [PMID 11748232, 17145710]; PMS2 (IP) [PMID 18768816]; RACK1 (IP) [PMID 12761493]; WWOX [PMID 15070730]; CCNT1 (IP) [PMID 16135803]; PPP1R13B [PMID 14729977]; UBC (IP) [PMID 15678106]; SMAD2 [PMID 12732139]; ITCH (IP) [PMID 15678106]; PIN1 (IP) [PMID 16713569]; YAP1 [PMID 11278685]; NEDD4 (IP) [PMID 15678106]; CEBPZ [PMID 12534345]